Organism: Pseudomonas aeruginosa PAO1
Location: Cell inner membrane; Multi-pass membrane protein
General function: Involved in potassium ion transmembrane transporter activity
Specific function: Responsible for the low-affinity transport of potassium into the cell, with the probable concomitant uptake of protons (symport system). Can also transport cesium

Metabolites
Hydrogen ion; Potassium

Gene Ontology
Component: cell part; membrane
Function: cation transmembrane transporter activity; inorganic cation transmembrane transporter activity; ion transmembrane transporter activity; monovalent inorganic cation transmembrane transporter activity; potassium ion transmembrane transporter activity; substrate-specific transmembrane transporter activity; transmembrane transporter activity; transporter activity
Process: cation transport; establishment of localization; ion transport; monovalent inorganic cation transport; potassium ion transport; transport

Protein: Low affinity potassium transport system protein kup (kup, PA0917); also called Kup system potassium uptake protein